Organism: Pasteurella multocida (strain Pm70)

Sub-pathway: L-seryl-tRNA(Sec) from L-serine and tRNA(Sec)
Step 1 of 1: Serine--tRNA ligase, gene serS (PM0258), UniProt P57836, EC 6.1.1.11
  tRNA(Ser) + L-serine + ATP = L-seryl-tRNA(Ser) + AMP + diphosphate + H(+) [RHEA:12292]
  tRNA(Sec) + L-serine + ATP = L-seryl-tRNA(Sec) + AMP + diphosphate + H(+) [RHEA:42580]
  Location: Cytoplasm
  Function: Catalyzes the attachment of serine to tRNA(Ser). Is also able to aminoacylate tRNA(Sec) with serine, to form the misacylated tRNA L-seryl-tRNA(Sec), which will be further converted into selenocysteinyl-tRNA(Sec).
  Evidence for the pathway: by sequence model

Sub-pathway: selenocysteinyl-tRNA(Sec) from L-seryl-tRNA(Sec) (bacterial route)
Step 1 of 1: L-seryl-tRNA(Sec) selenium transferase, gene selA (PM1768), UniProt Q9CK66, EC 2.9.1.1
  L-seryl-tRNA(Sec) + selenophosphate + H(+) = L-selenocysteinyl-tRNA(Sec) + phosphate [RHEA:22728]
  Cofactors: pyridoxal 5'-phosphate
  Location: Cytoplasm
  Evidence for the pathway: by sequence model

Pathway: selenocysteinyl-tRNA(Sec) biosynthesis (aminoacyl-trna biosynthesis) in Pasteurella multocida (strain Pm70).
